Elisabethatriene (cpd21059) in ModelSEED biochemistry

formula C20H32, charge 0, mass 272.0; SMILES C=C1C=C2[C@H](CC1)[C@@H](C)CC[C@@H]2[C@@H](C)CCC=C(C)C; InChIKey DTMNMDQQDKQKIE-INDMIFKZSA-N

Synonyms: (1R,4S,4aR)-4-methyl-1-[(2S)-6-methylhept-5-en-2-yl]-7-methylidene-1,2,3,4,4a,5,6,7-octahydronaphthalene

KEGG C19816; MetaCyc CPD-11424; ChEBI 52461

Formed in:
- Geranylgeranyl diphosphate => PPi + Elisabethatriene (rxn16529, EC 4.2.3.41)
- geranylgeranyl diphosphate => PPi + H+ + Elisabethatriene (rxn49755)